SBML model, repository matthiaskoenig/sbmlutils: DetailedModel.ode (part 2 of 2)

XPP model
This model was converted from XPP ode format to SBML using sbmlutils-0.1.5a6.
########################################################################## # Detailed Model of Mammalian Circadian Clock # Generated: 11-Sep-2012 20:26:23 # Generated by Jae Kyoung Kim and Daniel Forger by using SBtoolbox2. # This file can be used by XPPAUT for simulation and # bifurcation analysis. ##########################################################################
######################################################## # DIFFERENTIAL EQUATIONS ########################################################
#Since XPP does not distinguish GR and Gr, Gr is changed to Grn
GR'=-(unbin*GR)+bin*(1-G-GR)*(x01011+x02011) G'=-(unbin*G)+bin*(1-G-GR)*x00011 GrR'=-(unbinr*GrR)+binr*(1-Grn-GrR)*(x01011+x02011) Grn'=-(unbinr*Grn)+binr*(1-Grn-GrR)*x00011 GcR'=-(unbinc*GcR)+binc*(1-Gc-GcR)*(x01011+x02011) Gc'=-(unbinc*Gc)+binc*(1-Gc-GcR)*x00011 GBR'=-(unbinrev*GBR)+binrev*GB*(revn+revng+revngp+revnp) GB'=unbinrev*GBR-binrev*GB*(revn+revng+revngp+revnp) GBRb'=-(unbinrevb*GBRb)+binrevb*GBb*(revn+revng+revngp+revnp) GBb'=unbinrevb*GBRb-binrevb*GBb*(revn+revng+revngp+revnp) MnPo'=trPo*G-tmc*MnPo-umPo*MnPo McPo'=-(umPo*McPo)+tmc*MnPo MnPt'=trPt*G-tmc*MnPt-umPt*MnPt McPt'=-(umPt*McPt)+tmc*MnPt MnRt'=trRt*Gc-tmc*MnRt-umRt*MnRt McRt'=-(umRt*McRt)+tmc*MnRt MnRev'=-(tmcrev*MnRev)-umRev*MnRev+trRev*Grn*x00011 McRev'=-(umRev*McRev)+tmcrev*MnRev MnRo'=trRo*G*GB-tmc*MnRo-umRo*MnRo McRo'=-(umRo*McRo)+tmc*MnRo MnB'=trB*GBb-tmc*MnB-umB*MnB McB'=-(umB*McB)+tmc*MnB MnNp'=trNp*GB-tmc*MnNp-umNp*MnNp McNp'=-(umNp*McNp)+tmc*MnNp B'=-(ub*B)+uncbin*BC-cbin*B*Cl+tlb*McB Cl'=tlc+uncbin*BC-uc*Cl-cbin*B*Cl+tlnp*McNp BC'=-(phos*BC)-ubc*BC-uncbin*BC+cbin*B*Cl cyrev'=-((nlrev+urev)*cyrev)+dg*cyrevg+tlrev*McRev+nerev*revn-ag*cyrev*x00200 revn'=nlrev*cyrev+(-nerev-urev)*revn+dg*revng-ag*Nf*revn*x00210 cyrevg'=-(cyrevg*(dg+nlrev+urev+gto))+nerev*revng+ag*cyrev*x00200 revng'=nlrev*cyrevg-(dg+nerev+urev+gto)*revng+ag*Nf*revn*x00210 cyrevgp'=-((dg+nlrev+uprev)*cyrevgp)+cyrevg*gto+nerev*revngp revngp'=nlrev*cyrevgp+gto*revng-(dg+nerev+uprev)*revngp cyrevp'=dg*cyrevgp-(nlrev+uprev)*cyrevp+nerev*revnp revnp'=nlrev*cyrevp+dg*revngp-(nerev+uprev)*revnp gto'=trgto*G*GB-ugto*gto x00001'=phos*BC-nlbc*x00001-ubc*x00001 x00011'=nlbc*x00001-ubc*x00011+uro*x01011-cbbin*Nf*x00011*(x01010+x02010)+urt*x02011+uncbbin*(x01011+x02011)+upu*(x50011+x50111+x50211+x50311)+up*(x20011+x20111+x40011+x40111+x40211+x40311+x60011+x60111+x60211+x60311)-bbin*Nf*x00011*(x20010+x20110+x21010+x21110+x22010+x22110+x40010+x40110+x40210+x40310+x41010+x41110+x41210+x41310+x42010+x42110+x42210+x42310+x50010+x50110+x50210+x50310+x51010+x51110+x51210+x51310+x52010+x52110+x52210+x52310+x60010+x60110+x60210+x60310+x61010+x61110+x61210+x61310+x62010+x62110+x62210+x62310)+unbbin*(x20011+x20111+x21011+x21111+x22011+x22111+x40011+x40111+x40211+x40311+x41011+x41111+x41211+x41311+x42011+x42111+x42211+x42311+x50011+x50111+x50211+x50311+x51011+x51111+x51211+x51311+x52011+x52111+x52211+x52311+x60011+x60111+x60211+x60311+x61011+x61111+x61211+x61311+x62011+x62111+x62211+x62311) x00100'=lne*x00110+upu*(x10100+x30100+x30300+x50100+x50300)+up*(x20100+x40100+x40300+x60100+x60300)-ac*x00100*(x10000+x20000+x21000+x22000+x30000+x40000+x41000+x42000+x50000+x51000+x52000+x60000+x61000+x62000)+dc*(x10100+x20100+x21100+x22100+x30100+x40100+x41100+x42100+x50100+x51100+x52100+x60100+x61100+x62100)-ac*x00100*(x30200+x40200+x41200+x42200+x50200+x51200+x52200+x60200+x61200+x62200)+dc*(x30300+x40300+x41300+x42300+x50300+x51300+x52300+x60300+x61300+x62300) x00110'=-(lne*x00110)+upu*(x50110+x50111+x50310+x50311)+up*(x20110+x20111+x40110+x40111+x40310+x40311+x60110+x60111+x60310+x60311)-ac*Nf*x00110*(x20010+x21010+x22010+x40010+x41010+x42010+x50010+x51010+x52010+x60010+x61010+x62010)-ac*Nf*x00110*(x20011+x21011+x22011+x40011+x41011+x42011+x50011+x51011+x52011+x60011+x61011+x62011)+dc*(x20110+x21110+x22110+x40110+x41110+x42110+x50110+x51110+x52110+x60110+x61110+x62110)+dc*(x20111+x21111+x22111+x40111+x41111+x42111+x50111+x51111+x52111+x60111+x61111+x62111)-ac*Nf*x00110*(x40210+x41210+x42210+x50210+x51210+x52210+x60210+x61210+x62210)-ac*Nf*x00110*(x40211+x41211+x42211+x50211+x51211+x52211+x60211+x61211+x62211)+dc*(x40310+x41310+x42310+x50310+x51310+x52310+x60310+x61310+x62310)+dc*(x40311+x41311+x42311+x50311+x51311+x52311+x60311+x61311+x62311) x00200'=dg*cyrevg+urev*cyrevg+dg*cyrevgp+uprev*cyrevgp-ag*cyrev*x00200+lne*x00210+upu*(x30200+x30300+x50200+x50300)+up*(x40200+x40300+x60200+x60300)-agp*x00200*(x30000+x30100+x40000+x40100+x41000+x41100+x42000+x42100+x50000+x50100+x51000+x51100+x52000+x52100+x60000+x60100+x61000+x61100+x62000+x62100)+dg*(x30200+x30300+x40200+x40300+x41200+x41300+x42200+x42300+x50200+x50300+x51200+x51300+x52200+x52300+x60200+x60300+x61200+x61300+x62200+x62300) x00210'=dg*revng+urev*revng+dg*revngp+uprev*revngp-lne*x00210-ag*Nf*revn*x00210+upu*(x50210+x50211+x50310+x50311)+up*(x40210+x40211+x40310+x40311+x60210+x60211+x60310+x60311)-agp*Nf*x00210*(x40010+x40011+x40110+x40111+x41010+x41011+x41110+x41111+x42010+x42011+x42110+x42111+x50010+x50011+x50110+x50111+x51010+x51011+x51110+x51111+x52010+x52011+x52110+x52111+x60010+x60011+x60110+x60111+x61010+x61011+x61110+x61111+x62010+x62011+x62110+x62111)+dg*(x40210+x40211+x40310+x40311+x41210+x41211+x41310+x41311+x42210+x42211+x42310+x42311+x50210+x50211+x50310+x50311+x51210+x51211+x51310+x51311+x52210+x52211+x52310+x52311+x60210+x60211+x60310+x60311+x61210+x61211+x61310+x61311+x62210+x62211+x62310+x62311) x01000'=tlr*McRo-uro*x01000-ar*x01000*(x20000+x20100+x40000+x40100+x40200+x40300+x50000+x50100+x50200+x50300+x60000+x60100+x60200+x60300)+dr*(x21000+x21100+x41000+x41100+x41200+x41300+x51000+x51100+x51200+x51300+x61000+x61100+x61200+x61300) x01010'=-(uro*x01010)-cbbin*Nf*x00011*x01010+uncbbin*x01011-ar*Nf*x01010*(x20010+x20110+x40010+x40110+x40210+x40310+x50010+x50110+x50210+x50310+x60010+x60110+x60210+x60310)-ar*Nf*x01010*(x20011+x20111+x40011+x40111+x40211+x40311+x50011+x50111+x50211+x50311+x60011+x60111+x60211+x60311)+dr*(x21010+x21110+x41010+x41110+x41210+x41310+x51010+x51110+x51210+x51310+x61010+x61110+x61210+x61310)+dr*(x21011+x21111+x41011+x41111+x41211+x41311+x51011+x51111+x51211+x51311+x61011+x61111+x61211+x61311) x01011'=cbbin*Nf*x00011*x01010-uncbbin*x01011-uro*x01011-ar*Nf*x01011*(x20010+x20110+x40010+x40110+x40210+x40310+x50010+x50110+x50210+x50310+x60010+x60110+x60210+x60310)+dr*(x21011+x21111+x41011+x41111+x41211+x41311+x51011+x51111+x51211+x51311+x61011+x61111+x61211+x61311) x02000'=tlr*McRt-urt*x02000-ar*x02000*(x20000+x20100+x40000+x40100+x40200+x40300+x50000+x50100+x50200+x50300+x60000+x60100+x60200+x60300)+dr*(x22000+x22100+x42000+x42100+x42200+x42300+x52000+x52100+x52200+x52300+x62000+x62100+x62200+x62300) x02010'=-(urt*x02010)-cbbin*Nf*x00011*x02010+uncbbin*x02011-ar*Nf*x02010*(x20010+x20110+x40010+x40110+x40210+x40310+x50010+x50110+x50210+x50310+x60010+x60110+x60210+x60310)-ar*Nf*x02010*(x20011+x20111+x40011+x40111+x40211+x40311+x50011+x50111+x50211+x50311+x60011+x60111+x60211+x60311)+dr*(x22010+x22110+x42010+x42110+x42210+x42310+x52010+x52110+x52210+x52310+x62010+x62110+x62210+x62310)+dr*(x22011+x22111+x42011+x42111+x42211+x42311+x52011+x52111+x52211+x52311+x62011+x62111+x62211+x62311) x02011'=cbbin*Nf*x00011*x02010-uncbbin*x02011-urt*x02011-ar*Nf*x02011*(x20010+x20110+x40010+x40110+x40210+x40310+x50010+x50110+x50210+x50310+x60010+x60110+x60210+x60310)+dr*(x22011+x22111+x42011+x42111+x42211+x42311+x52011+x52111+x52211+x52311+x62011+x62111+x62211+x62311) x10000'=tlp*McPo-upu*x10000-ac*x00100*x10000+dc*x10100 x10100'=ac*x00100*x10000-dc*x10100-hoo*x10100-upu*x10100 x20000'=-(nl*x20000)-up*x20000-ac*x00100*x20000-ar*(x01000+x02000)*x20000+ne*x20010+dc*x20100+dr*(x21000+x22000) x20010'=nl*x20000-ne*x20010-up*x20010-bbin*Nf*x00011*x20010-ac*Nf*x00110*x20010-ar*Nf*(x01010+x02010)*x20010-ar*Nf*(x01011+x02011)*x20010+ubc*x20011+unbbin*x20011+dc*x20110+dr*(x21010+x22010)+dr*(x21011+x22011) x20011'=bbin*Nf*x00011*x20010-ubc*x20011-unbbin*x20011-up*x20011-ac*Nf*x00110*x20011-ar*Nf*(x01010+x02010)*x20011+dc*x20111+dr*(x21011+x22011) x20100'=hoo*x10100+ac*x00100*x20000-dc*x20100-nl*x20100-up*x20100-ar*(x01000+x02000)*x20100+ne*x20110+dr*(x21100+x22100) x20110'=ac*Nf*x00110*x20010+nl*x20100-dc*x20110-ne*x20110-up*x20110-bbin*Nf*x00011*x20110-ar*Nf*(x01010+x02010)*x20110-ar*Nf*(x01011+x02011)*x20110+ubc*x20111+unbbin*x20111+dr*(x21110+x22110)+dr*(x21111+x22111) x20111'=ac*Nf*x00110*x20011+bbin*Nf*x00011*x20110-dc*x20111-ubc*x20111-unbbin*x20111-up*x20111-ar*Nf*(x01010+x02010)*x20111+dr*(x21111+x22111) x21000'=ar*x01000*x20000-dr*x21000-nl*x21000-ac*x00100*x21000+ne*x21010+dc*x21100 x21010'=ar*Nf*x01010*x20010+nl*x21000-dr*x21010-ne*x21010-bbin*Nf*x00011*x21010-ac*Nf*x00110*x21010+unbbin*x21011+dc*x21110 x21011'=ar*Nf*x01011*x20010+ar*Nf*x01010*x20011+bbin*Nf*x00011*x21010-2*dr*x21011-unbbin*x21011-ac*Nf*x00110*x21011+dc*x21111 x21100'=ar*x01000*x20100+ac*x00100*x21000-dc*x21100-dr*x21100-nl*x2

- d(x50000)/dt = -nl * x50000 - upu * x50000 - ac * x00100 * x50000 - agp * x00200 * x50000 - ar * (x01000 + x02000) * x50000 + ne * x50010 + dc * x50100 + dg * x50200 + dr * (x51000 + x52000)
- d(x50010)/dt = nl * x50000 - ne * x50010 - upu * x50010 - bbin * Nf * x00011 * x50010 - ac * Nf * x00110 * x50010 - agp * Nf * x00210 * x50010 - ar * Nf * (x01010 + x02010) * x50010 - ar * Nf * (x01011 + x02011) * x50010 + ubc * x50011 + unbbin * x50011 + dc * x50110 + dg * x50210 + dr * (x51010 + x52010) + dr * (x51011 + x52011)
- d(x50011)/dt = bbin * Nf * x00011 * x50010 - ubc * x50011 - unbbin * x50011 - upu * x50011 - ac * Nf * x00110 * x50011 - agp * Nf * x00210 * x50011 - ar * Nf * (x01010 + x02010) * x50011 + dc * x50111 + dg * x50211 + dr * (x51011 + x52011)
- d(x50100)/dt = ac * x00100 * x50000 - dc * x50100 - hto * x50100 - nl * x50100 - upu * x50100 - agp * x00200 * x50100 - ar * (x01000 + x02000) * x50100 + ne * x50110 + dg * x50300 + dr * (x51100 + x52100)
- d(x50110)/dt = ac * Nf * x00110 * x50010 + nl * x50100 - dc * x50110 - hto * x50110 - ne * x50110 - upu * x50110 - bbin * Nf * x00011 * x50110 - agp * Nf * x00210 * x50110 - ar * Nf * (x01010 + x02010) * x50110 - ar * Nf * (x01011 + x02011) * x50110 + ubc * x50111 + unbbin * x50111 + dg * x50310 + dr * (x51110 + x52110) + dr * (x51111 + x52111)
- d(x50111)/dt = ac * Nf * x00110 * x50011 + bbin * Nf * x00011 * x50110 - dc * x50111 - hto * x50111 - ubc * x50111 - unbbin * x50111 - upu * x50111 - agp * Nf * x00210 * x50111 - ar * Nf * (x01010 + x02010) * x50111 + dg * x50311 + dr * (x51111 + x52111)
- d(x50200)/dt = gto * x30200 + agp * x00200 * x50000 - dg * x50200 - nl * x50200 - upu * x50200 - ac * x00100 * x50200 - ar * (x01000 + x02000) * x50200 + ne * x50210 + dc * x50300 + dr * (x51200 + x52200)
- d(x50210)/dt = agp * Nf * x00210 * x50010 + nl * x50200 - dg * x50210 - ne * x50210 - upu * x50210 - bbin * Nf * x00011 * x50210 - ac * Nf * x00110 * x50210 - ar * Nf * (x01010 + x02010) * x50210 - ar * Nf * (x01011 + x02011) * x50210 + ubc * x50211 + unbbin * x50211 + dc * x50310 + dr * (x51210 + x52210) + dr * (x51211 + x52211)
- d(x50211)/dt = agp * Nf * x00210 * x50011 + bbin * Nf * x00011 * x50210 - dg * x50211 - ubc * x50211 - unbbin * x50211 - upu * x50211 - ac * Nf * x00110 * x50211 - ar * Nf * (x01010 + x02010) * x50211 + dc * x50311 + dr * (x51211 + x52211)
- d(x50300)/dt = gto * x30300 + agp * x00200 * x50100 + ac * x00100 * x50200 - dc * x50300 - dg * x50300 - hto * x50300 - nl * x50300 - upu * x50300 - ar * (x01000 + x02000) * x50300 + ne * x50310 + dr * (x51300 + x52300)
- d(x50310)/dt = agp * Nf * x00210 * x50110 + ac * Nf * x00110 * x50210 + nl * x50300 - dc * x50310 - dg * x50310 - hto * x50310 - ne * x50310 - upu * x50310 - bbin * Nf * x00011 * x50310 - ar * Nf * (x01010 + x02010) * x50310 - ar * Nf * (x01011 + x02011) * x50310 + ubc * x50311 + unbbin * x50311 + dr * (x51310 + x52310) + dr * (x51311 + x52311)
- d(x50311)/dt = agp * Nf * x00210 * x50111 + ac * Nf * x00110 * x50211 + bbin * Nf * x00011 * x50310 - dc * x50311 - dg * x50311 - hto * x50311 - ubc * x50311 - unbbin * x50311 - upu * x50311 - ar * Nf * (x01010 + x02010) * x50311 + dr * (x51311 + x52311)
- d(x51000)/dt = ar * x01000 * x50000 - dr * x51000 - nl * x51000 - ac * x00100 * x51000 - agp * x00200 * x51000 + ne * x51010 + dc * x51100 + dg * x51200
- d(x51010)/dt = ar * Nf * x01010 * x50010 + nl * x51000 - dr * x51010 - ne * x51010 - bbin * Nf * x00011 * x51010 - ac * Nf * x00110 * x51010 - agp * Nf * x00210 * x51010 + unbbin * x51011 + dc * x51110 + dg * x51210
- d(x51011)/dt = ar * Nf * x01011 * x50010 + ar * Nf * x01010 * x50011 + bbin * Nf * x00011 * x51010 - 2 * dr * x51011 - unbbin * x51011 - ac * Nf * x00110 * x51011 - agp * Nf * x00210 * x51011 + dc * x51111 + dg * x51211
- d(x51100)/dt = ar * x01000 * x50100 + ac * x00100 * x51000 - dc * x51100 - dr * x51100 - nl * x51100 - agp * x00200 * x51100 + ne * x51110 + dg * x51300
- d(x51110)/dt = ar * Nf * x01010 * x50110 + ac * Nf * x00110 * x51010 + nl * x51100 - dc * x51110 - dr * x51110 - ne * x51110 - bbin * Nf * x00011 * x51110 - agp * Nf * x00210 * x51110 + unbbin * x51111 + dg * x51310
- d(x51111)/dt = ar * Nf * x01011 * x50110 + ar * Nf * x01010 * x50111 + ac * Nf * x00110 * x51011 + bbin * Nf * x00011 * x51110 - dc * x51111 - 2 * dr * x51111 - unbbin * x51111 - agp * Nf * x00210 * x51111 + dg * x51311
- d(x51200)/dt = ar * x01000 * x50200 + agp * x00200 * x51000 - dg * x51200 - dr * x51200 - nl * x51200 - ac * x00100 * x51200 + ne * x51210 + dc * x51300
- d(x51210)/dt = ar * Nf * x01010 * x50210 + agp * Nf * x00210 * x51010 + nl * x51200 - dg * x51210 - dr * x51210 - ne * x51210 - bbin * Nf * x00011 * x51210 - ac * Nf * x00110 * x51210 + unbbin * x51211 + dc * x51310
- d(x51211)/dt = ar * Nf * x01011 * x50210 + ar * Nf * x01010 * x50211 + agp * Nf * x00210 * x51011 + bbin * Nf * x00011 * x51210 - dg * x51211 - 2 * dr * x51211 - unbbin * x51211 - ac * Nf * x00110 * x51211 + dc * x51311
- d(x51300)/dt = ar * x01000 * x50300 + agp * x00200 * x51100 + ac * x00100 * x51200 - dc * x51300 - dg * x51300 - dr * x51300 - nl * x51300 + ne * x51310
- d(x51310)/dt = ar * Nf * x01010 * x50310 + agp * Nf * x00210 * x51110 + ac * Nf * x00110 * x51210 + nl * x51300 - dc * x51310 - dg * x51310 - dr * x51310 - ne * x51310 - bbin * Nf * x00011 * x51310 + unbbin * x51311
- d(x51311)/dt = ar * Nf * x01011 * x50310 + ar * Nf * x01010 * x50311 + agp * Nf * x00210 * x51111 + ac * Nf * x00110 * x51211 + bbin * Nf * x00011 * x51310 - dc * x51311 - dg * x51311 - 2 * dr * x51311 - unbbin * x51311
- d(x52000)/dt = ar * x02000 * x50000 - dr * x52000 - nl * x52000 - ac * x00100 * x52000 - agp * x00200 * x52000 + ne * x52010 + dc * x52100 + dg * x52200
- d(x52010)/dt = ar * Nf * x02010 * x50010 + nl * x52000 - dr * x52010 - ne * x52010 - bbin * Nf * x00011 * x52010 - ac * Nf * x00110 * x52010 - agp * Nf * x00210 * x52010 + unbbin * x52011 + dc * x52110 + dg * x52210
- d(x52011)/dt = ar * Nf * x02011 * x50010 + ar * Nf * x02010 * x50011 + bbin * Nf * x00011 * x52010 - 2 * dr * x52011 - unbbin * x52011 - ac * Nf * x00110 * x52011 - agp * Nf * x00210 * x52011 + dc * x52111 + dg * x52211
- d(x52100)/dt = ar * x02000 * x50100 + ac * x00100 * x52000 - dc * x52100 - dr * x52100 - nl * x52100 - agp * x00200 * x52100 + ne * x52110 + dg * x52300
- d(x52110)/dt = ar * Nf * x02010 * x50110 + ac * Nf * x00110 * x52010 + nl * x52100 - dc * x52110 - dr * x52110 - ne * x52110 - bbin * Nf * x00011 * x52110 - agp * Nf * x00210 * x52110 + unbbin * x52111 + dg * x52310
- d(x52111)/dt = ar * Nf * x02011 * x50110 + ar * Nf * x02010 * x50111 + ac * Nf * x00110 * x52011 + bbin * Nf * x00011 * x52110 - dc * x52111 - 2 * dr * x52111 - unbbin * x52111 - agp * Nf * x00210 * x52111 + dg * x52311
- d(x52200)/dt = ar * x02000 * x50200 + agp * x00200 * x52000 - dg * x52200 - dr * x52200 - nl * x52200 - ac * x00100 * x52200 + ne * x52210 + dc * x52300
- d(x52210)/dt = ar * Nf * x02010 * x50210 + agp * Nf * x00210 * x52010 + nl * x52200 - dg * x52210 - dr * x52210 - ne * x52210 - bbin * Nf * x00011 * x52210 - ac * Nf * x00110 * x52210 + unbbin * x52211 + dc * x52310
- d(x52211)/dt = ar * Nf * x02011 * x50210 + ar * Nf * x02010 * x50211 + agp * Nf * x00210 * x52011 + bbin * Nf * x00011 * x52210 - dg * x52211 - 2 * dr * x52211 - unbbin * x52211 - ac * Nf * x00110 * x52211 + dc * x52311
- d(x52300)/dt = ar * x02000 * x50300 + agp * x00200 * x52100 + ac * x00100 * x52200 - dc * x52300 - dg * x52300 - dr * x52300 - nl * x52300 + ne * x52310
- d(x52310)/dt = ar * Nf * x02010 * x50310 + agp * Nf * x00210 * x52110 + ac * Nf * x00110 * x52210 + nl * x52300 - dc * x52310 - dg * x52310 - dr * x52310 - ne * x52310 - bbin * Nf * x00011 * x52310 + unbbin * x52311
- d(x52311)/dt = ar * Nf * x02011 * x50310 + ar * Nf * x02010 * x50311 + agp * Nf * x00210 * x52111 + ac * Nf * x00110 * x52211 + bbin * Nf * x00011 * x52310 - dc * x52311 - dg * x52311 - 2 * dr * x52311 - unbbin * x52311
- d(x60000)/dt = -nl * x60000 - up * x60000 - ac * x00100 * x60000 - agp * x00200 * x60000 - ar * (x01000 + x02000) * x60000 + ne * x60010 + dc * x60100 + dg * x60200 + dr * (x61000 + x62000)
- d(x60010)/dt = nl * x60000 - ne * x60010 - up * x60010 - bbin * Nf * x00011 * x60010 - ac * Nf * x00110 * x60010 - agp * Nf * x00210 * x60010 - ar * Nf * (x01010 + x02010) * x60010 - ar * Nf * (x01011 + x02011) * x60010 + ubc * x60011 + unbbin * x60011 + dc * x60110 + dg * x60210 + dr * (x61010 + x62010) + dr * (x61011 + x62011)
- d(x60011)/dt = bbin * Nf * x00011 * x60010 - ubc * x60011 - unbbin * x60011 - up * x60011 - ac * Nf * x00110 * x60011 - agp * Nf * x00210 * x60011 - ar * Nf * (x01010 + x02010) * x60011 + dc * x60111 + dg * x60211 + dr * (x61011 + x62011)
- d(x60100)/dt = hto * x50100 + ac * x00100 * x60000 - dc * x60100 - nl * x60100 - up * x60100 - agp * x00200 * x60100 - ar * (x01000 + x02000) * x60100 + ne * x60110 + dg * x60300 + dr * (x61100 + x62100)
- d(x60110)/dt = hto * x50110 + ac * Nf * x00110 * x60010 + nl * x60100 - dc * x60110 - ne * x60110 - up * x60110 - bbin * Nf * x00011 * x60110 - agp * Nf * x00210 * x60110 - ar * Nf * (x01010 + x02010) * x60110 - ar * Nf * (x01011 + x02011) * x60110 + ubc * x60111 + unbbin * x60111 + dg * x60310 + dr * (x61110 + x62110) + dr * (x61111 + x62111)
- d(x60111)/dt = hto * x50111 + ac * Nf * x00110 * x60011 + bbin * Nf * x00011 * x60110 - dc * x60111 - ubc * x60111 - unbbin * x60111 - up * x60111 - agp * Nf * x00210 * x60111 - ar * Nf * (x01010 + x02010) * x60111 + dg * x60311 + dr * (x61111 + x62111)
- d(x60200)/dt = gto * x40200 + agp * x00200 * x60000 - dg * x60200 - nl * x60200 - up * x60200 - ac * x00100 * x60200 - ar * (x01000 + x02000) * x60200 + ne * x60210 + dc * x60300 + dr * (x61200 + x62200)
- d(x60210)/dt = gto * x40210 + agp * Nf * x00210 * x60010 + nl * x60200 - dg * x60210 - ne * x60210 - up * x60210 - bbin * Nf * x00011 * x60210 - ac * Nf * x00110 * x60210 - ar * Nf * (x01010 + x02010) * x60210 - ar * Nf * (x01011 + x02011) * x60210 + ubc * x60211 + unbbin * x60211 + dc * x60310 + dr * (x61210 + x62210) + dr * (x61211 + x62211)
- d(x60211)/dt = gto * x40211 + agp * Nf * x00210 * x60011 + bbin * Nf * x00011 * x60210 - dg * x60211 - ubc * x60211 - unbbin * x60211 - up * x60211 - ac * Nf * x00110 * x60211 - ar * Nf * (x01010 + x02010) * x60211 + dc * x60311 + dr * (x61211 + x62211)
- d(x60300)/dt = gto * x40300 + hto * x50300 + agp * x00200 * x60100 + ac * x00100 * x60200 - dc * x60300 - dg * x60300 - nl * x60300 - up * x60300 - ar * (x01000 + x02000) * x60300 + ne * x60310 + dr * (x61300 + x62300)
- d(x60310)/dt = gto * x40310 + hto * x50310 + agp * Nf * x00210 * x60110 + ac * Nf * x00110 * x60210 + nl * x60300 - dc * x60310 - dg * x60310 - ne * x60310 - up * x60310 - bbin * Nf * x00011 * x60310 - ar * Nf * (x01010 + x02010) * x60310 - ar * Nf * (x01011 + x02011) * x60310 + ubc * x60311 + unbbin * x60311 + dr * (x61310 + x62310) + dr * (x61311 + x62311)
- d(x60311)/dt = gto * x40311 + hto * x50311 + agp * Nf * x00210 * x60111 + ac * Nf * x00110 * x60211 + bbin * Nf * x00011 * x60310 - dc * x60311 - dg * x60311 - ubc * x60311 - unbbin * x60311 - up * x60311 - ar * Nf * (x01010 + x02010) * x60311 + dr * (x61311 + x62311)
- d(x61000)/dt = ar * x01000 * x60000 - dr * x61000 - nl * x61000 - ac * x00100 * x61000 - agp * x00200 * x61000 + ne * x61010 + dc * x61100 + dg * x61200
- d(x61010)/dt = ar * Nf * x01010 * x60010 + nl * x61000 - dr * x61010 - ne * x61010 - bbin * Nf * x00011 * x61010 - ac * Nf * x00110 * x61010 - agp * Nf * x00210 * x61010 + unbbin * x61011 + dc * x61110 + dg * x61210
- d(x61011)/dt = ar * Nf * x01011 * x60010 + ar * Nf * x01010 * x60011 + bbin * Nf * x00011 * x61010 - 2 * dr * x61011 - unbbin * x61011 - ac * Nf * x00110 * x61011 - agp * Nf * x00210 * x61011 + dc * x61111 + dg * x61211
- d(x61100)/dt = ar * x01000 * x60100 + ac * x00100 * x61000 - dc * x61100 - dr * x61100 - nl * x61100 - agp * x00200 * x61100 + ne * x61110 + dg * x61300
- d(x61110)/dt = ar * Nf * x01010 * x60110 + ac * Nf * x00110 * x61010 + nl * x61100 - dc * x61110 - dr * x61110 - ne * x61110 - bbin * Nf * x00011 * x61110 - agp * Nf * x00210 * x61110 + unbbin * x61111 + dg * x61310
- d(x61111)/dt = ar * Nf * x01011 * x60110 + ar * Nf * x01010 * x60111 + ac * Nf * x00110 * x61011 + bbin * Nf * x00011 * x61110 - dc * x61111 - 2 * dr * x61111 - unbbin * x61111 - agp * Nf * x00210 * x61111 + dg * x61311
- d(x61200)/dt = gto * x41200 + ar * x01000 * x60200 + agp * x00200 * x61000 - dg * x61200 - dr * x61200 - nl * x61200 - ac * x00100 * x61200 + ne * x61210 + dc * x61300
- d(x61210)/dt = gto * x41210 + ar * Nf * x01010 * x60210 + agp * Nf * x00210 * x61010 + nl * x61200 - dg * x61210 - dr * x61210 - ne * x61210 - bbin * Nf * x00011 * x61210 - ac * Nf * x00110 * x61210 + unbbin * x61211 + dc * x61310
- d(x61211)/dt = gto * x41211 + ar * Nf * x01011 * x60210 + ar * Nf * x01010 * x60211 + agp * Nf * x00210 * x61011 + bbin * Nf * x00011 * x61210 - dg * x61211 - 2 * dr * x61211 - unbbin * x61211 - ac * Nf * x00110 * x61211 + dc * x61311
- d(x61300)/dt = gto * x41300 + ar * x01000 * x60300 + agp * x00200 * x61100 + ac * x00100 * x61200 - dc * x61300 - dg * x61300 - dr * x61300 - nl * x61300 + ne * x61310
- d(x61310)/dt = gto * x41310 + ar * Nf * x01010 * x60310 + agp * Nf * x00210 * x61110 + ac * Nf * x00110 * x61210 + nl * x61300 - dc * x61310 - dg * x61310 - dr * x61310 - ne * x61310 - bbin * Nf * x00011 * x61310 + unbbin * x61311
- d(x61311)/dt = gto * x41311 + ar * Nf * x01011 * x60310 + ar * Nf * x01010 * x60311 + agp * Nf * x00210 * x61111 + ac * Nf * x00110 * x61211 + bbin * Nf * x00011 * x61310 - dc * x61311 - dg * x61311 - 2 * dr * x61311 - unbbin * x61311
- d(x62000)/dt = ar * x02000 * x60000 - dr * x62000 - nl * x62000 - ac * x00100 * x62000 - agp * x00200 * x62000 + ne * x62010 + dc * x62100 + dg * x62200
- d(x62010)/dt = ar * Nf * x02010 * x60010 + nl * x62000 - dr * x62010 - ne * x62010 - bbin * Nf * x00011 * x62010 - ac * Nf * x00110 * x62010 - agp * Nf * x00210 * x62010 + unbbin * x62011 + dc * x62110 + dg * x62210
- d(x62011)/dt = ar * Nf * x02011 * x60010 + ar * Nf * x02010 * x60011 + bbin * Nf * x00011 * x62010 - 2 * dr * x62011 - unbbin * x62011 - ac * Nf * x00110 * x62011 - agp * Nf * x00210 * x62011 + dc * x62111 + dg * x62211
- d(x62100)/dt = ar * x02000 * x60100 + ac * x00100 * x62000 - dc * x62100 - dr * x62100 - nl * x62100 - agp * x00200 * x62100 + ne * x62110 + dg * x62300
- d(x62110)/dt = ar * Nf * x02010 * x60110 + ac * Nf * x00110 * x62010 + nl * x62100 - dc * x62110 - dr * x62110 - ne * x62110 - bbin * Nf * x00011 * x62110 - agp * Nf * x00210 * x62110 + unbbin * x62111 + dg * x62310
- d(x62111)/dt = ar * Nf * x02011 * x60110 + ar * Nf * x02010 * x60111 + ac * Nf * x00110 * x62011 + bbin * Nf * x00011 * x62110 - dc * x62111 - 2 * dr * x62111 - unbbin * x62111 - agp * Nf * x00210 * x62111 + dg * x62311
- d(x62200)/dt = gto * x42200 + ar * x02000 * x60200 + agp * x00200 * x62000 - dg * x62200 - dr * x62200 - nl * x62200 - ac * x00100 * x62200 + ne * x62210 + dc * x62300
- d(x62210)/dt = gto * x42210 + ar * Nf * x02010 * x60210 + agp * Nf * x00210 * x62010 + nl * x62200 - dg * x62210 - dr * x62210 - ne * x62210 - bbin * Nf * x00011 * x62210 - ac * Nf * x00110 * x62210 + unbbin * x62211 + dc * x62310
- d(x62211)/dt = gto * x42211 + ar * Nf * x02011 * x60210 + ar * Nf * x02010 * x60211 + agp * Nf * x00210 * x62011 + bbin * Nf * x00011 * x62210 - dg * x62211 - 2 * dr * x62211 - unbbin * x62211 - ac * Nf * x00110 * x62211 + dc * x62311
- d(x62300)/dt = gto * x42300 + ar * x02000 * x60300 + agp * x00200 * x62100 + ac * x00100 * x62200 - dc * x62300 - dg * x62300 - dr * x62300 - nl * x62300 + ne * x62310
- d(x62310)/dt = gto * x42310 + ar * Nf * x02010 * x60310 + agp * Nf * x00210 * x62110 + ac * Nf * x00110 * x62210 + nl * x62300 - dc * x62310 - dg * x62310 - dr * x62310 - ne * x62310 - bbin * Nf * x00011 * x62310 + unbbin * x62311
- d(x62311)/dt = gto * x42311 + ar * Nf * x02011 * x60310 + ar * Nf * x02010 * x60311 + agp * Nf * x00210 * x62111 + ac * Nf * x00110 * x62211 + bbin * Nf * x00011 * x62310 - dc * x62311 - dg * x62311 - 2 * dr * x62311 - unbbin * x62311
- t = time

Functions
- max(x, y) = {x if x > y; otherwise y}
- min(x, y) = {x if x < y; otherwise y}
- heav(x) = {0 if x < 0; 0.5 if x = 0; 1 if x > 0}
- mod(x, y) = {x - y * ceiling(x / y) if x < 0 xor y < 0; otherwise x - y * floor(x / y)}
- power(x, y) = x^y

Parameters
trPo = 25.9201; trPt = 44.854; trRo = 23.0747; trRt = 39.9409; trB = 46.1038; trRev = 102.923; trNp = 0.329749; tlp = 1.81031; tlr = 5.03882; tlb = 0.530436; tlrev = 8.90744; tlc = 4.64589
tlnp = 1.25099; agp = 1.3962; dg = 2.93521; ac = 0.0456572; dc = 0.108072; ar = 0.0235285; dr = 0.605268; cbin = 0.0454894; uncbin = 7.27215; bbin = 6.92686; unbbin = 0.130196; cbbin = 6.59924
uncbbin = 0.304176; ag = 0.162392; bin = 6.97166; unbin = 0.255032; binrev = 0.0120525; unbinrev = 10.9741; binr = 6.15445; unbinr = 2.91009; binc = 0.280863; unbinc = 0.00886752; binrevb = 0.00626588; unbinrevb = 5.30559
tmc = 0.16426; tmcrev = 9.2631; nl = 0.643086; ne = 0.0269078; nlrev = 9.63702; nerev = 0.0152514; lne = 0.594609; nlbc = 5.26501; hoo = 0.527453; hto = 2.45584; phos = 0.291429; lono = 0.205813
lont = 0.396392; lta = 0.607387; ltb = 0.013; trgto = 0.644602; ugto = 0.0625777; Nf = 3.35063; up = 3.537; uro = 0.17491; urt = 0.481895; umNp = 0.369493; umPo = 0.766962; umPt = 0.58892
umRo = 0.403425; umRt = 0.455544; ub = 0.0188002; uc = 0.0251651; ubc = 0.348829; upu = 0.0700322; urev = 1.64876; uprev = 0.517303; umB = 0.795402; umRev = 1.51019; GR = 0.787955; G = 0.210048
GrR = 0.558565; Grn = 0.416217; GcR = 0.804404; Gc = 0.193886; GBR = 0.39359; GB = 0.599965; GBRb = 0.404247; GBb = 0.589308; MnPo = 4.18947; McPo = 0.579108; MnPt = 8.34963; McPt = 1.41168
MnRt = 12.3735; McRt = 4.47054; MnRev = 31.869; McRev = 161.144; MnRo = 3.76085; McRo = 1.09547; MnB = 35.1842; McB = 8.56043; MnNp = 0.520367; McNp = 0.25596; B = 23.7741; Cl = 48.0977
BC = 6.5815; cyrev = 123.95; revn = 467.844; cyrevg = 0.193289; revng = 58.2391; cyrevgp = 0.0397137; revngp = 19.0662; cyrevp = 0.11012; revnp = 67.6175; gto = 1.13837; x00001 = 0.342061; x00011 = 8.17977
x00100 = 50.5794; x00110 = 3.08486; x00200 = 0.0985802; x00210 = 1.30846; x01000 = 41.1658; x01010 = 0.0156084; x01011 = 8.72089; x02000 = 46.5721; x02010 = 0.0031953; x02011 = 1.36799; x10000 = 0.422898; x10100 = 1.09254
x20000 = 0.00181722; x20010 = 5.19698e-05; x20011 = 0.00512223; x20100 = 0.106575; x20110 = 0.000833073; x20111 = 0.0566636; x21000 = 0.00329174; x21010 = 1.4996e-05; x21011 = 0.00543134; x21100 = 0.0876909; x21110 = 0.000333744; x21111 = 0.0548927
x22000 = 0.00348546; x22010 = 1.54312e-05; x22011 = 0.00510457; x22100 = 0.0938758; x22110 = 0.000353611; x22111 = 0.0535918; x30000 = 0.914365; x30100 = 0.664039; x30200 = 0.0226162; x30300 = 0.0241531; x40000 = 0.00356643; x40010 = 1.94469e-05
x40011 = 0.000959363; x40100 = 0.258442; x40110 = 0.000985386; x40111 = 0.0249991; x40200 = 0.000157103; x40210 = 1.1242e-05; x40211 = 0.00132337; x40300 = 0.0105914; x40310 = 0.00023062; x40311 = 0.025311; x41000 = 0.00390694; x41010 = 1.34882e-05
x41011 = 0.000809309; x41100 = 0.124712; x41110 = 0.000416813; x41111 = 0.0148919; x41200 = 0.000188833; x41210 = 1.79979e-06; x41211 = 0.00109293; x41300 = 0.00584769; x41310 = 4.35837e-05; x41311 = 0.0166107; x42000 = 0.00428454; x42010 = 1.47716e-05
x42011 = 0.00086132; x42100 = 0.137696; x42110 = 0.000459811; x42111 = 0.0160349; x42200 = 0.0002068; x42210 = 1.94018e-06; x42211 = 0.0011516; x42300 = 0.00644626; x42310 = 4.76349e-05; x42311 = 0.0177021; x50000 = 0.00569806; x50010 = 0.000190832
x50011 = 0.0566834; x50100 = 0.0287569; x50110 = 0.000413832; x50111 = 0.0494651; x50200 = 0.00414505; x50210 = 0.000386223; x50211 = 0.124464; x50300 = 0.00740796; x50310 = 0.000654378; x50311 = 0.104089; x51000 = 0.00666974; x51010 = 2.54221e-05
x51011 = 0.00484524; x51100 = 0.0828541; x51110 = 0.000294564; x51111 = 0.0323573; x51200 = 0.0012142; x51210 = 1.1508e-05; x51211 = 0.00976858; x51300 = 0.0087474; x51310 = 7.98494e-05; x51311 = 0.0607878; x52000 = 0.00706385; x52010 = 2.64292e-05
x52011 = 0.00442251; x52100 = 0.0852703; x52110 = 0.000300906; x52111 = 0.0301143; x52200 = 0.00132641; x52210 = 1.12497e-05; x52211 = 0.00878991; x52300 = 0.0091505; x52310 = 7.78605e-05; x52311 = 0.055586; x60000 = 0.000792825; x60010 = 2.57804e-05
x60011 = 0.00334582; x60100 = 0.0274125; x60110 = 0.000385498; x60111 = 0.0589937; x60200 = 0.000125512; x60210 = 4.99769e-05; x60211 = 0.00735186; x60300 = 0.00550233; x60310 = 0.000631987; x60311 = 0.12768; x61000 = 0.00252101; x61010 = 1.00779e-05
x61011 = 0.00248103; x61100 = 0.0581233; x61110 = 0.000207429; x61111 = 0.0239137; x61200 = 0.000305307; x61210 = 4.90217e-06; x61211 = 0.00521949; x61300 = 0.00753943; x61310 = 6.39585e-05; x61311 = 0.0471435; x62000 = 0.00259772; x62010 = 1.01709e-05
x62011 = 0.00224807; x62100 = 0.0602479; x62110 = 0.000213449; x62111 = 0.0225783; x62200 = 0.000320067; x62210 = 4.60372e-06; x62211 = 0.004701; x62300 = 0.00797183; x62310 = 6.35261e-05; x62311 = 0.0440794